Curated chemical-gene interactions, Comparative Toxicogenomics Database
Organism: Homo sapiens

The compound results in increased expression of protein:
- AKR1B10, AKR1C1, ASNS, BID, CBS, CHD2, CMPK1, DCPS, FTH1, GART, GCLC, GCLM, GDF15, HSPH1, IDH3G, INTS11, MARS1, MAT2A, MCM2, MCM4, MCM5, MCM7, NME1, NQO1, PSAT1, PSMD8, RPA3, S100A10, SQSTM1, STX7, TARS1, TGM2, TXN, TXNDC17, TXNRD1, UBE2I, YARS1 (PMID 39638853)
- EGR1, FOS, JUN (PMID 19361540)
- CDKN1A, TP53 (PMID 20929984)

The compound results in decreased expression of mRNA:
- CASP2, CCNB1, CCNE1, CDC23, CDC25A, CDC25C, CDC26, CDC34, CDC6, CDC7, CDKN1B, MIR1, MIR107, MIR1268A, MIR301A, MIR32, MIR34A, MIR34B, MIR34C, MIR374B, MIR454, MIR590, MIR92A1, PDCD4 (PMID 30428381)
- NTNG2, PLXNA4, ROBO2, SEMA3F, TUBB3 (PMID 36460223)
- IFNG (PMID 12112629)

The compound results in increased expression of mRNA:
- BAG3, BAK1, BCL2L12, CDC25A, MIR122, MIR1246, MIR1290, MIR215, MIR4791, TNFAIP1, TNFRSF10D, TNFRSF12A (PMID 30428381)
- EGR1, FOS, GADD45B, JUN, JUNB, MMP3 (PMID 19361540)
- ATF3, ATF4, HSPA5, DDIT3, PPP1R15A (PMID 21844328)
- HMOX1, NQO1 (PMID 36460223)

The compound results in decreased expression of protein:
- AMACR, H1-2, H1-3, MARCKSL1, NDUFA8, PLPP3, SCAF4, SF3B4, TM4SF1, TMSB4X (PMID 39638853)

The compound results in increased phosphorylation of protein:
- MAPK1, MAPK3, MAPK8, MAPK9 (PMID 19361540)

The compound results in increased activity of protein:
- CASP3, PAK2 (PMID 18767140)

The compound results in decreased expression of protein modified form:
- CDK1 (PMID 20929984)

The compound results in increased expression of:
- HMOX1 (PMID 26260164)

The compound results in decreased secretion of protein:
- IFNG (PMID 12112629)

The compound results in decreased activity of protein:
- PPARG (PMID 27481073)

Interactions in context:
- [the compound co-treated with ochratoxin A] results in decreased expression of ABHD10 protein (PMID 39638853)
- [ochratoxin A co-treated with the compound] results in increased expression of ACTA2 mRNA (PMID 29673704)
- [ochratoxin A co-treated with the compound] results in increased expression of ACTA2 protein (PMID 29673704)
- [the compound co-treated with ochratoxin A] results in decreased expression of ARRB1 protein (PMID 39638853)
- [the compound co-treated with ochratoxin A] results in decreased expression of BAG3 mRNA (PMID 30428381)
- [the compound co-treated with ochratoxin A] results in increased expression of BAG3 mRNA (PMID 30428381)
- [the compound co-treated with ochratoxin A] results in decreased expression of BAK1 mRNA (PMID 30428381)
- [the compound co-treated with ochratoxin A] results in decreased expression of BASP1 protein (PMID 39638853)
- [the compound co-treated with ochratoxin A] results in decreased expression of BCAP31 protein (PMID 39638853)
- [the compound co-treated with ochratoxin A] results in decreased expression of BCL2L12 mRNA (PMID 30428381)
- [the compound co-treated with ochratoxin A] results in increased expression of BZW1 protein (PMID 39638853)
- [the compound co-treated with ochratoxin A] results in decreased expression of CASP2 mRNA (PMID 30428381)
- 2-(2-amino-3-methoxyphenyl)-4H-1-benzopyran-4-one inhibits the reaction [the compound results in increased activity of CASP3 protein] (PMID 19361540)
- the compound inhibits the reaction [ochratoxin A results in increased activity of CASP3 protein] (PMID 29673704)
- [the compound results in increased activity of CASP3 protein] which results in increased activity of PAK2 protein (PMID 18767140)
- pyrazolanthrone inhibits the reaction [the compound results in increased activity of CASP3 protein] (PMID 18767140, 19361540)
- [the compound co-treated with ochratoxin A] results in decreased expression of CCNB1 mRNA (PMID 30428381)
- [the compound co-treated with ochratoxin A] results in decreased expression of CCNE1 mRNA (PMID 30428381)
- [the compound co-treated with ochratoxin A] results in decreased expression of CCNG1 mRNA (PMID 30428381)
- [the compound co-treated with ochratoxin A] results in decreased expression of CCNG1 protein (PMID 30428381)
- [the compound co-treated with ochratoxin A] results in decreased expression of CDC23 mRNA (PMID 30428381)
- [the compound co-treated with ochratoxin A] results in decreased expression of CDC25A mRNA (PMID 30428381)
- [the compound co-treated with ochratoxin A] results in decreased expression of CDC25C mRNA (PMID 30428381)
- [the compound co-treated with ochratoxin A] results in decreased expression of CDC26 mRNA (PMID 30428381)
- [the compound co-treated with ochratoxin A] results in decreased expression of CDC34 mRNA (PMID 30428381)
- [the compound co-treated with ochratoxin A] results in decreased expression of CDC6 mRNA (PMID 30428381)
- [the compound co-treated with ochratoxin A] results in decreased expression of CDC7 mRNA (PMID 30428381)
- [the compound co-treated with ochratoxin A] results in decreased expression of CDH1 mRNA (PMID 29673704)
- [ochratoxin A co-treated with the compound] results in decreased expression of CDH1 protein (PMID 29673704)
- [the compound co-treated with ochratoxin A] results in decreased expression of CDK1 mRNA (PMID 30428381)
- [the compound co-treated with ochratoxin A] results in decreased expression of CDK10 mRNA (PMID 30428381)
- [the compound co-treated with ochratoxin A] results in decreased expression of CDKN1B mRNA (PMID 30428381)
- [the compound co-treated with ochratoxin A] results in increased expression of CDKN1B mRNA (PMID 30428381)
- [the compound co-treated with ochratoxin A] results in increased expression of CLN6 protein (PMID 39638853)
- [the compound co-treated with ochratoxin A] results in decreased expression of CLPP protein (PMID 39638853)
- [the compound co-treated with ochratoxin A] results in increased expression of CMPK1 protein (PMID 39638853)
- [the compound co-treated with ochratoxin A] results in decreased expression of COL3A1 mRNA (PMID 29673704)
- [the compound co-treated with ochratoxin A] results in increased expression of and results in increased secretion of COL3A1 protein (PMID 29673704)
- [the compound co-treated with ochratoxin A] results in increased expression of DCPS protein (PMID 39638853)
- U 0126 inhibits the reaction [the compound results in increased expression of EGR1 protein] (PMID 19361540)
- [the compound co-treated with ochratoxin A] results in increased expression of EIF3G protein (PMID 39638853)
- [the compound co-treated with ochratoxin A] results in increased expression of ERAP2 protein (PMID 39638853)
- [the compound co-treated with ochratoxin A] results in decreased expression of FAU protein (PMID 39638853)
- [the compound co-treated with ochratoxin A] results in decreased expression of FLOT1 protein (PMID 39638853)
- U 0126 inhibits the reaction [the compound results in increased expression of FOS protein] (PMID 19361540)
- [the compound co-treated with ochratoxin A] results in increased expression of FOXK1 protein (PMID 39638853)
- [the compound co-treated with ochratoxin A] results in increased expression of FTH1 protein (PMID 39638853)
- U 0126 inhibits the reaction [the compound results in increased expression of GADD45B mRNA] (PMID 19361540)
- [the compound co-treated with ochratoxin A] results in increased expression of GBE1 protein (PMID 39638853)
- [the compound co-treated with ochratoxin A] results in increased expression of GCLM protein (PMID 39638853)
- [the compound co-treated with ochratoxin A] results in increased expression of GOLT1B protein (PMID 39638853)
- [the compound co-treated with ochratoxin A] results in decreased expression of H1-2 protein (PMID 39638853)
- [the compound co-treated with ochratoxin A] results in decreased expression of H1-3 protein (PMID 39638853)
- [the compound co-treated with ochratoxin A] results in decreased expression of H2AC6 protein (PMID 39638853)
- [the compound co-treated with ochratoxin A] results in decreased expression of HMGN1 protein (PMID 39638853)
- [the compound co-treated with ochratoxin A] results in decreased expression of HMGN5 protein (PMID 39638853)
- [the compound co-treated with ochratoxin A] results in decreased expression of HNRNPA1L3 protein (PMID 39638853)
- [the compound co-treated with ochratoxin A] results in decreased expression of LIMA1 protein (PMID 39638853)
- [the compound co-treated with ochratoxin A] results in decreased expression of LSM5 protein (PMID 39638853)
- the compound promotes the reaction [ochratoxin A results in increased phosphorylation of MAPK1 protein] (PMID 29673704)
- ochratoxin A promotes the reaction [the compound results in increased phosphorylation of MAPK1 protein] (PMID 29673704)
- the compound promotes the reaction [ochratoxin A results in increased phosphorylation of MAPK3 protein] (PMID 29673704)
- ochratoxin A promotes the reaction [the compound results in increased phosphorylation of MAPK3 protein] (PMID 29673704)
- [the compound co-treated with ochratoxin A] results in decreased expression of MARCKSL1 protein (PMID 39638853)
- [the compound co-treated with ochratoxin A] results in decreased expression of MFAP1 protein (PMID 39638853)
- [the compound co-treated with ochratoxin A] results in increased expression of MIR1 mRNA (PMID 30428381)
- [the compound co-treated with ochratoxin A] results in increased expression of MIR122 mRNA (PMID 30428381)
- [the compound co-treated with ochratoxin A] results in increased expression of MIR1246 mRNA (PMID 30428381)
- [the compound co-treated with ochratoxin A] results in decreased expression of MIR1261 mRNA (PMID 30428381)
- [the compound co-treated with ochratoxin A] results in decreased expression of MIR1268A mRNA (PMID 30428381)
- [the compound co-treated with ochratoxin A] results in increased expression of MIR1271 mRNA (PMID 30428381)
- [the compound co-treated with ochratoxin A] results in increased expression of MIR1290 mRNA (PMID 30428381)
- [the compound co-treated with ochratoxin A] results in increased expression of MIR1299 mRNA (PMID 30428381)
- [the compound co-treated with ochratoxin A] results in increased expression of MIR132 mRNA (PMID 30428381)
- [the compound co-treated with ochratoxin A] results in increased expression of MIR139 mRNA (PMID 30428381)
- [the compound co-treated with ochratoxin A] results in increased expression of MIR142 mRNA (PMID 30428381)
- [the compound co-treated with ochratoxin A] results in increased expression of MIR144 mRNA (PMID 30428381)
- [the compound co-treated with ochratoxin A] results in increased expression of MIR152 mRNA (PMID 30428381)
- [the compound co-treated with ochratoxin A] results in increased expression of MIR184 mRNA (PMID 30428381)
- [the compound co-treated with ochratoxin A] results in increased expression of MIR187 mRNA (PMID 30428381)
- [the compound co-treated with ochratoxin A] results in increased expression of MIR190B mRNA (PMID 30428381)
- [the compound co-treated with ochratoxin A] results in increased expression of MIR199B mRNA (PMID 30428381)
- [the compound co-treated with ochratoxin A] results in increased expression of MIR200B mRNA (PMID 30428381)
- [the compound co-treated with ochratoxin A] results in increased expression of MIR200C mRNA (PMID 30428381)
- [the compound co-treated with ochratoxin A] results in increased expression of MIR215 mRNA (PMID 30428381)
- [the compound co-treated with ochratoxin A] results in increased expression of MIR34B mRNA (PMID 30428381)
- [the compound co-treated with ochratoxin A] results in increased expression of MIR34C mRNA (PMID 30428381)
- [the compound co-treated with ochratoxin A] results in increased expression of MIR3529 mRNA (PMID 30428381)
- [the compound co-treated with ochratoxin A] results in increased expression of MIR372 mRNA (PMID 30428381)
- [the compound co-treated with ochratoxin A] results in increased expression of MIR449A mRNA (PMID 30428381)
- [the compound co-treated with ochratoxin A] results in increased expression of MIR449C mRNA (PMID 30428381)
- [the compound co-treated with ochratoxin A] results in increased expression of MIR517A mRNA (PMID 30428381)
- [the compound co-treated with ochratoxin A] results in increased expression of MIR548BA mRNA (PMID 30428381)
- pyrazolanthrone inhibits the reaction [the compound results in increased expression of MMP3 mRNA] (PMID 19361540)
- [the compound co-treated with ochratoxin A] results in decreased expression of MMUT protein (PMID 39638853)
- [the compound co-treated with ochratoxin A] results in decreased expression of MRPS14 protein (PMID 39638853)
- [the compound co-treated with ochratoxin A] results in increased expression of NAA15 protein (PMID 39638853)
- [the compound co-treated with ochratoxin A] results in decreased expression of NDUFA8 protein (PMID 39638853)
- [the compound co-treated with ochratoxin A] results in increased expression of NME1 protein (PMID 39638853)
- [the compound co-treated with ochratoxin A] results in increased expression of NQO1 protein (PMID 39638853)
- [the compound co-treated with ochratoxin A] results in increased expression of NRBP1 protein (PMID 39638853)
- [the compound co-treated with ochratoxin A] results in decreased expression of PDCD4 mRNA (PMID 30428381)
- [the compound co-treated with ochratoxin A] results in decreased expression of PEX14 protein (PMID 39638853)
- [the compound co-treated with ochratoxin A] results in increased expression of PFAS protein (PMID 39638853)
- [the compound co-treated with ochratoxin A] results in increased expression of PTGES3 protein (PMID 39638853)
- [ochratoxin A co-treated with the compound] results in decreased expression of PTGS2 mRNA (PMID 29673704)
- [ochratoxin A co-treated with the compound] results in decreased expression of PTGS2 protein (PMID 29673704)
- [the compound co-treated with ochratoxin A] results in decreased expression of S100A10 protein (PMID 39638853)
- [the compound co-treated with ochratoxin A] results in increased expression of SAE1 protein (PMID 39638853)
- [the compound co-treated with ochratoxin A] results in decreased expression of SDF2L1 protein (PMID 39638853)
- [the compound co-treated with ochratoxin A] results in decreased expression of SLC5A1 mRNA (PMID 29673704)
- [the compound co-treated with ochratoxin A] results in decreased expression of SNRPF protein (PMID 39638853)
- [the compound co-treated with ochratoxin A] results in increased expression of SOD1 protein (PMID 39638853)
- [the compound co-treated with ochratoxin A] results in decreased expression of SRSF5 protein (PMID 39638853)
- [the compound co-treated with ochratoxin A] results in decreased expression of SSR3 protein (PMID 39638853)
- [the compound co-treated with ochratoxin A] results in decreased activity of THRB protein (PMID 27481073)
- [the compound co-treated with ochratoxin A] results in decreased expression of TMSB4X protein (PMID 39638853)
- [ochratoxin A co-treated with the compound] results in increased expression of TNF mRNA (PMID 29673704)
- [ochratoxin A co-treated with the compound] results in increased expression of TNF protein (PMID 29673704)
- pyrazolanthrone inhibits the reaction [[ochratoxin A co-treated with the compound] results in increased expression of TNF mRNA] (PMID 29673704)
- U 0126 inhibits the reaction [[ochratoxin A co-treated with the compound] results in increased expression of TNF mRNA] (PMID 29673704)
- [the compound co-treated with ochratoxin A] results in decreased expression of TNFAIP1 mRNA (PMID 30428381)
- [ochratoxin A co-treated with the compound] results in increased expression of TNFRSF10D mRNA (PMID 30428381)
- [the compound co-treated with ochratoxin A] results in decreased expression of TNFRSF12A mRNA (PMID 30428381)
- [the compound co-treated with ochratoxin A] results in decreased expression of TNFRSF1A mRNA (PMID 30428381)
- [the compound co-treated with ochratoxin A] results in decreased expression of TOMM6 protein (PMID 39638853)
- [the compound co-treated with ochratoxin A] results in increased expression of TXN protein (PMID 39638853)
- [the compound co-treated with ochratoxin A] results in increased expression of TXNRD1 protein (PMID 39638853)
- [the compound co-treated with ochratoxin A] results in increased expression of UBE2I protein (PMID 39638853)
- [the compound co-treated with ochratoxin A] results in decreased expression of VIM protein (PMID 39638853)
- [ochratoxin A co-treated with the compound] results in decreased expression of VIM mRNA (PMID 29673704)
- [ochratoxin A co-treated with the compound] results in increased expression of VIM protein (PMID 29673704)
- [the compound co-treated with ochratoxin A] results in increased expression of WARS1 protein (PMID 39638853)
- [the compound co-treated with ochratoxin A] results in increased expression of XAB2 protein (PMID 39638853)

Effects on cell and tissue processes:
- the compound results in increased cell death, in HEK293 Cells (PMID 30428381)
- ochratoxin A promotes the reaction [the compound results in increased cell death], in HEK293 Cells (PMID 30428381)
- the compound results in increased negative regulation of mitotic cell cycle, in HEK293 Cells (PMID 30428381)
- [ochratoxin A co-treated with the compound] results in increased negative regulation of mitotic cell cycle, in HEK293 Cells (PMID 30428381)
- the compound results in decreased neuron projection development, in Neurons, Cell Line, Tumor (PMID 36460223)
- the compound promotes the reaction [ochratoxin A affects regulation of cell shape], in Kidney Tubules, Proximal, Epithelial Cells, Cell Line (PMID 29673704)
- the compound affects regulation of mitochondrial membrane potential, in Neurons, Cell Line, Tumor (PMID 36460223)

Compound: Citrinin (MeSH D002953)
